Glycyrrhetaldehyde (cpd31154) in ModelSEED biochemistry

formula C30H46O3, charge 0, mass 454.3447; SMILES CC1(C)[C@@H](O)CC[C@]2(C)[C@H]3C(=O)C=C4[C@@H]5C[C@@](C)(C=O)CC[C@]5(C)CC[C@@]4(C)[C@]3(C)CC[C@@H]12; InChIKey OTKNPGBTQXVJNH-DQOTWGJISA-N

Synonyms: (3beta)-3-hydroxy-11-oxoolean-12-en-30-al; 11,30-dioxo-beta-amyrin; 3beta-hydroxy-11-oxoolean-12-en-30-al

KEGG C20511; ChEBI 71577

Formed in:
- NADPH + O2 + H+ + 30-Hydroxy-11-oxo-beta-amyrin => 2 H2O + NADP + Glycyrrhetaldehyde (rxn40148)
- O2 + 30-Hydroxy-11-oxo-beta-amyrin + reduced [NADPH--hemoprotein reductase] <=> 2 H2O + H+ + Glycyrrhetaldehyde + oxidized [NADPH--hemoprotein reductase] (rxn50400)
Consumed in:
- NADPH + O2 + Glycyrrhetaldehyde => H2O + NADP + Enoxolone (rxn40149)
- O2 + Glycyrrhetaldehyde + reduced [NADPH--hemoprotein reductase] <=> H2O + 2 H+ + Enoxolone + oxidized [NADPH--hemoprotein reductase] (rxn50401)